GMP biosynthesis in Agrobacterium fabrum (strain C58 / ATCC 33970) (Agrobacterium tumefaciens (strain C58))

Class: Purine metabolism

Sub-pathway: GMP from XMP (L-Gln route)
Step 1 of 1: GMP synthase [glutamine-hydrolyzing], gene guaA (Atu0281), UniProt Q8UIL2, EC 6.3.5.2
  XMP + L-glutamine + ATP + H2O = GMP + L-glutamate + AMP + diphosphate + 2 H(+) [RHEA:11680]
  Function: Catalyzes the synthesis of GMP from XMP.
  Evidence for the pathway: by sequence model
